Acetylation modulates the Fanconi anemia pathway by protecting FAAP20 from ubiquitin-mediated proteasomal degradation
Acetylation modulates the Fanconi anemia pathway by protecting FAAP20 from ubiquitin-mediated proteasomal degradation. Bhavika Nagareddy, et al. J Biol Chem. 2020 Oct 2;295(40):13887-13901. PMC7535921, F8

A model depicting the regulation of FAAP20 stability by acetylation signaling. Top panel: cellular FAAP20 levels were determined by the competitive modification of Lys-152, which undergoes either ubiquitination by the SCFFBW7 ubiquitin E3 ligase to promote degradation, or acetylation by the p300/CBP acetyltransferase to antagonize degradation. Bottom panel: disruption of FAAP20 acetylation either by the depletion of p300/CBP or by the overexpression of HDAC3 renders the lysine residue of FAAP20 susceptible to polyubiquitination, leading to FAAP20 degradation and defective FANCD2 activation.

Automatic matches of the figure's words to Homo sapiens gene names (unchecked): FAAP20, HDAC3, FANCD2
